Protein: Ssb (small RNA binding exonuclease protection factor La)
Species: Mus musculus
Database: PhosphoSitePlus regulatory sites
Protein type: Transcription initiation complex
UniProt: P32067

Modified sites with a known effect (2):
- S199 phosphorylation: KNEERKQsKVEAKLK | function: molecular association, regulation | other binding: RNA (induced) | PMID 18257391
- T301 phosphorylation: LLRNKKVtWKVLEGH | domain RRM_3 | function: activity, induced; intracellular localization | note: nuclear export | PMID 18836485
